Organism: Homo sapiens

Regulation collected from pathway and interaction resources:
- SRC (Proto-oncogene tyrosine-protein kinase Src) inhibits (majority of sources) or activates [this gene product] [DOMINO, HINT, HPRD, HPRD-phos, Lit-BM-17, PhosphoPoint, PhosphoSite, RLIMS-P, SIGNOR, SPIKE, Wang, iPTMnet, phosphoELM; PMID 17474147, 11724572, 12795607, 18982058]
- LAMA1 (Laminin subunit alpha-1) activates [this gene product] [CellChatDB, HPRD, KEGG, Wang; PMID 11798066, 16709410, 7925941]
- LAMA2 (Laminin subunit alpha-2) activates [this gene product] [CellChatDB, HPRD, SPIKE, Wang, connectomeDB2020; PMID 16709410, 7925941, 30530204]
- AGRN (Agrin) activates [this gene product] [CellChatDB, Cellinker, Wang, connectomeDB2020; PMID 30478082, 7531888]
- LAMA5 (Laminin subunit alpha-5) activates [this gene product] [CellChatDB, HPRD, SPIKE, Wang; PMID 10207021, 16709410]
- NRXN1 (Neurexin-1) activates [this gene product] [CellChatDB, CellPhoneDB, SIGNOR; PMID 21628410, 22626542]
- NRXN1 (Neurexin-1-beta) activates [this gene product] [CellChatDB, CellPhoneDB, SIGNOR; PMID 21628410, 22626542]
- NRXN2 (Neurexin-2) activates [this gene product] [CellChatDB, CellPhoneDB, SIGNOR; PMID 21628410, 22626542]
- NRXN2 (Neurexin-2-beta) activates [this gene product] [CellChatDB, CellPhoneDB, SIGNOR; PMID 21628410, 22626542]
- ANK3 (Ankyrin-3) activates [this gene product] [SIGNOR; PMID 19109891]
- CD6 (T-cell differentiation antigen CD6) acts on [this gene product] [Cellinker; PMID 32589946]
- LAMA4 (Laminin subunit alpha-4) activates [this gene product] [CellChatDB, SPIKE, Wang; PMID 16709410]
- NRXN3 (Neurexin-3-beta) activates [this gene product] [CellPhoneDB, SIGNOR; PMID 22626542]
- NRXN3 (Neurexin-3) activates [this gene product] [CellPhoneDB, SIGNOR; PMID 22626542]
- PLCG1 (1-phosphatidylinositol 4,5-bisphosphate phosphodiesterase gamma-1) activates [this gene product] [Adhesome, Cui2007, Wang; PMID 10579907]
- POMT1+POMT2 complex activates [this gene product] [SIGNOR; PMID 14699049]
- PRKCA (Protein kinase C alpha type) activates [this gene product] [Adhesome, Wang; PMID 10579907]
- Signalling regulators without a cited paper, each inhibits [this gene product]: DGUOK [Cui2007, Wang]
- Signalling regulators without a cited paper, each activates [this gene product]: GNA15, INPP5J, PLCB1, PLCG2 [Cui2007, Wang]; HSPG2 [CellChatDB, Cui2007, Wang]; LAMA3, LAMB1, LAMB2, LAMB3, LAMC1, LAMC2, LAMC3 [CellChatDB, Wang]; LAMB4 [Wang]
- AR (Androgen receptor) regulates transcription of [this gene product] [HTRIdb; PMID 20610535]
- SP1 (Transcription factor Sp1) induces transcription of [this gene product] [ExTRI, NTNU.Curated; PMID 19657058]
- Phosphorylation at Tyr892 by SRC [HPRD, KEA, PhosphoSite, RLIMS-P, SIGNOR, phosphoELM; PMID 12795607, 18982058]
- Binding partners, no direction known: [this gene product] [HPRD, Lit-BM-17; PMID 11423118, 11502221, 8205617]; DMD [BioGRID, HINT, HPRD, KEGG, LMPID, Lit-BM-17; PMID 10932245, 7592992, 10355629, 19109891]; FYN [DOMINO, ELM, HINT, LMPID, Lit-BM-17, SPIKE, Wang; PMID 17474147, 11724572]; GRB2 [HINT, HPRD, LMPID; PMID 7744812, 10903901]; NCK1 [DOMINO, HINT, Lit-BM-17, SPIKE, Wang; PMID 17474147, 11724572]; PIK3R1 [DOMINO, SPIKE; PMID 17474147]; RAPSN [BioGRID, HPRD; PMID 11342559, 7619516]; UTRN [BioGRID, HINT, HPRD, IntAct, Lit-BM-17, SPIKE; PMID 10769203, 10767429, 35271311]

Intercellular roles and location: adhesion, cell adhesion, cell surface, ecm, extracellular, intracellular, matrix adhesion, plasma membrane, plasma membrane transmembrane, receptor, secreted, transmembrane, transmembrane predicted
NetPath pathways: Thymic stromal lymphopoietin (TSLP)

Target: DAG1
Identifier: Q14118
Protein name: Dystroglycan 1